T-box(Arg) regulon
Lactobacillus acidophilus NCFM, RegPrecise 3

Biological process: Amino acid metabolism
Effector: Arg-tRNA
Regulator family: RF00230
Regulog: T-box(Arg) - Lactobacillaceae
Regulator type: RNA regulatory element
Size: 1 genes in 1 operons
Method: comparative genomics reconstruction; positions are relative to the first gene's start codon

Regulated operons:
- argS. Element: CTAGTAAGTTAAAAG... at -216 (score 58.7). Genes: argS (LBA1600): Arginyl-tRNA synthetase (EC 6.1.1.19).
